Pathway figure: Apolipoprotein J is a hepatokine regulating muscle glucose metabolism and insulin sensitivity
Paper: Apolipoprotein J is a hepatokine regulating muscle glucose metabolism and insulin sensitivity. Ji A Seo, et al. Nat Commun. 2020;11:2024. PMC7181874, F9
Automatic matches of the figure's words to Homo sapiens gene names (unchecked): CLU, IRS1, CLTB, CLTA, CLTC, LRP2

Caption: Circulating ApoJ is dominantly produced by the liver. Liver-derived ApoJ then transports to skeletal muscle where it binds to its receptor LRP2 on the cell surface, leading to increased molecular interaction between LRP2 and IR. The complexes of LRP2 with the IR then undergo co-endocytosis, which is an essential step of insulin signaling in skeletal muscle. As a result, downstream signaling components activate, leading to enhanced glucose transport system activity. Thus, the ApoJ → LRP2 signaling pathway is central in regulation of glucose homeostasis and insulin signaling.
